Increased, LDL uptake
Key event 467, AOP-Wiki

Level of organisation: Cellular
Cell type: hepatocyte
Component: process receptor-mediated endocytosis (GO:0006898), object low-density lipoprotein (CHEBI:39026), action increased
Upstream events: Up Regulation, LDLR (low density lipoprotein receptor); Increase, Oxidative Stress
Downstream events: Accumulation, Fatty acid; Foam cell formation

Part of:
- AhR activation leading to hepatic steatosis (AOP 57, as key event)
- Activation of reactive oxygen species leading the atherosclerosis (AOP 462, as key event)